Dimethylallyl diphosphate biosynthesis in Escherichia coli (strain SE11)

Class: Isoprenoid biosynthesis

Sub-pathway: dimethylallyl diphosphate from (2E)-4-hydroxy-3-methylbutenyl diphosphate
Step 1 of 1: 4-hydroxy-3-methylbut-2-enyl diphosphate reductase, gene ispH (ECSE_0027), UniProt B6HYX7, EC 1.17.7.4
  isopentenyl diphosphate + 2 oxidized [2Fe-2S]-[ferredoxin] + H2O = (2E)-4-hydroxy-3-methylbut-2-enyl diphosphate + 2 reduced [2Fe-2S]-[ferredoxin] + 2 H(+) [RHEA:24488]
  dimethylallyl diphosphate + 2 oxidized [2Fe-2S]-[ferredoxin] + H2O = (2E)-4-hydroxy-3-methylbut-2-enyl diphosphate + 2 reduced [2Fe-2S]-[ferredoxin] + 2 H(+) [RHEA:24825]
  Cofactors: [4Fe-4S] cluster
  Function: Catalyzes the conversion of 1-hydroxy-2-methyl-2-(E)-butenyl 4-diphosphate (HMBPP) into a mixture of isopentenyl diphosphate (IPP) and dimethylallyl diphosphate (DMAPP). Acts in the terminal step of the DOXP/MEP pathway for isoprenoid precursor biosynthesis.
  Evidence for the pathway: by sequence model

Sub-pathway: dimethylallyl diphosphate from isopentenyl diphosphate
Step 1 of 1: Isopentenyl-diphosphate Delta-isomerase, gene idi (ECSE_3152), UniProt B6I722, EC 5.3.3.2
  isopentenyl diphosphate = dimethylallyl diphosphate [RHEA:23284]
  Cofactors: Mg(2+), Mn(2+)
  Location: Cytoplasm
  Evidence for the pathway: by sequence model
